A drug group

Class
Neuropsychiatric agent
DG01483  5-HT1A-receptor agonist
Metabolizing enzyme substrate
DG01644  CYP2D6 substrate
DG01633  CYP3A/CYP3A4 substrate
DG02913  CYP3A4 substrate

Name of this drug group: Brexpiprazole
KEGG drug group DG03365

Members
D10309  Brexpiprazole (JAN/USAN/INN)  <JP/US>
D13183  Brexpiprazole fumarate hydrate (JAN)

Comment
ATC code: N05AX16
